microRNA: hsa-miR-141-3p
Species: Homo sapiens
Database: DIANA-TarBase

Experimentally supported targets (170):
PPHLN1, COPZ1, ITGB8, SCD, ZNF248, ZSCAN30, STRN, CCNG1, FAM220A, MRPS31, CENPF, DUSP5, CAV2, G3BP1, RBPJ, VCPIP1, MTMR10, ZCCHC3, HNRNPH3, ANLN, PTCH1, ZMYM4, FBXW7, NFKBIZ, LY75,
MACC1, GGA2, OGT, PRKAR1A, ZNF512B, COG5, MYH10, KIF17, SYNE1, PTGS2, IPO5, TMEM154, NUP153, MXD4, TBC1D4, KDELR2, STK3, SLC25A36, SAR1A, ERRFI1, RAB8B, ZNF385D, CNIH1, RNF185, SCOC,
ELP1, TCF24, EEIG1, MACO1, EXOC5, ITCH, FAT1, ENPP5, CXCL12, C2CD2, SEMA6A, PPP3R1, UBL4A, VAMP3, SPTBN1, PABPC4, TTC28, RNF213, LY6K, CMTM6, TMX4, BRI3BP, LPGAT1, PSG5, EIF2AK4,
CRYBG3, LHFPL6, ARRDC4, CDKN1A, CCNA2, ZNF518A, FAP, CLASP2, ACADSB, NEK6, GNAQ, ASH1L, RAB10, PTEN, STPG2, EPAS1, CDH2, WNK1, RAB32, PDIK1L, KIF1B, COG3, ANKRD17, HSP90AB1, GLCE,
SETX, SORBS2, NFRKB, PDHA1, DYNC1H1, TTC3, SLC16A6, VKORC1L1, PRKCE, MSH2, PREPL, JAZF1, METTL9, YPEL5, MTMR3, RAPGEF5, SNRPD1, DIDO1, BRD4, RNF20, MNX1, LIFR, WDFY3, ADAM9, ZNF397,
ZNF891, RNF7, SLC25A46, AKIRIN1, ARPC5, LRCH3, POLR2B, FBXW11, PCGF5, SF3B3, AJUBA, LPP, OR1L3, GOLM2, EXOC1, ARRDC3, IVD, ACP2, NEDD4, ALG9, ULK2, ANP32E, ZEB1, RANBP6, SLC20A1,
USP33, FNIP2, EXTL2, PTPRG, NAP1L1, ANO6, SLC25A3, CSF3, ADH5, RNF111, PPARA, LDHA, TMC5, DCP2, UBN2, HTT, PURA, KSR1, KLF6, RAB3B
